A compound

Properties
- Formula: C14H18O4
- Exact mass: 250.1205
- Mol weight: 250.2903

The compound described above: Diisopropyl phthalate
KEGG compound C14468

Cross-references
- CAS: 605-45-8
- PubChem: 17395468
- ChEBI: 34712
- NIKKAJI: J45.975E
